Relations of Homo sapiens PTGES2-AS1 in Comparative Toxicogenomics Database, through Pathway Commons

PTGES2-AS1 is affected by (+)-catechin [PMID 24763279]; N,N-diethyl-m-toluamide [PMID 28991164]; butanal [PMID 26079696]; fipronil [PMID 28991164]; gold molecular entity [PMID 34973136].